ugcg, UDP-glucose ceramide glucosyltransferase (Danio rerio)
============================================================

Lipid-related gene in the LIPID MAPS Proteome Database (LMP011997). Gene ID 553944. UniProt Q501W7.

Synonyms: cb539; sb:cb539; zgc:112506
GO function: transferase activity, transferring glycosyl groups (IEA)
Domains: Ceramide glucosyltransferase; Nucleotide-diphospho-sugar transferases